A drug

Properties
* Formula: C10H12N2O8. 4Na
* Exact mass: 380.0184
* Mol weight: 380.17

Efficacy
* Chelating agent (metal)

Class
* Vitamin and mineral
* DG01692  Chelator

Name of this drug: Edetate sodium (USAN)
KEGG drug D03946

Classification
* Anatomical Therapeutic Chemical (ATC) classification > S SENSORY ORGANS > S01 OPHTHALMOLOGICALS > S01X OTHER OPHTHALMOLOGICALS > S01XA Other ophthalmologicals > S01XA05 Sodium edetate
* Anatomical Therapeutic Chemical (ATC) classification > V VARIOUS > V03 ALL OTHER THERAPEUTIC PRODUCTS > V03A ALL OTHER THERAPEUTIC PRODUCTS > V03AB Antidotes > V03AB03 Edetates
* Drug groups > Vitamin and mineral > DG01692  Chelator > DG01152  Edetate

Comment
* ATC code: S01XA05 V03AB03
* Chemical structure group: DG01152
* Product (DG01152): D03943<JP/US>

Cross-references
* CAS: 64-02-8
* PubChem: 47205933
* LigandBox: D03946
* J-GLOBAL: J8.622C
